RET gain-of-function mutation
KEGG variant 5979v4, Homo sapiens
Type: Gain of function
Gene: RET  ret proto-oncogene

## Variations
* mutations; OmimVar: 164761

## Networks
* MAPK signaling (nt06526)

## Diseases
* Malignant paraganglioma (H01510)
* Medullary thyroid cancer (H01592)

## References
* Okafor C et al. Update on Targeted Therapy in Medullary Thyroid Cancer. Front Endocrinol (Lausanne) 12:708949 (2021) doi:10.3389/fendo.2021.708949
* Takahashi M. RET receptor signaling: Function in development, metabolic disease, and cancer. Proc Jpn Acad Ser B Phys Biol Sci 98:112-125 (2022) doi:10.2183/pjab.98.008
